ZBTB8A (zinc finger and BTB domain containing 8A)
Signalling relations curated in SPIKE. Organism: Homo sapiens.

Interacts with: TRIM41 (IP) [PMID 16189514]; CEP70 (Y2H) [PMID 16189514, 17145710]; MCM10 (IP) [PMID 16189514]; CCDC33 (Y2H) [PMID 16189514, 17145710]; ZNF276 (IP) [PMID 16189514, 16713569]; PAXIP1 (IP) [PMID 16189514]; MYO15B (IP) [PMID 16189514]; LNX1 (IP) [PMID 16189514, 16713569]; ZBTB48 (IP) [PMID 16189514]; KAT7 (IP) [PMID 16189514]; ZBTB8A (Y2H) [PMID 16189514]; ZBTB8A (Y2H) [PMID 16189514]; DVL2 (IP) [PMID 16189514, 16713569]; ZNF250 (IP) [PMID 16189514]; AP2M1 (IP) [PMID 16189514, 16713569]; AP1M1 (IP) [PMID 16189514]; ZNF408 (IP) [PMID 16189514]; FXR2 (IP) [PMID 16189514, 16713569]; LMO3 (IP) [PMID 16189514, 16713569]